Pathway: L-homocysteine biosynthesis
Organism: Prochlorococcus marinus (strain MIT 9313)

Class: Amino-acid biosynthesis

Sub-pathway: L-homocysteine from S-adenosyl-L-homocysteine
Step 1 of 1: Adenosylhomocysteinase, gene ahcY (PMT_0138), UniProt Q7V926, EC 3.13.2.1
  S-adenosyl-L-homocysteine + H2O = L-homocysteine + adenosine [RHEA:21708]
  Cofactors: NAD(+)
  Location: Cytoplasm
  Evidence for the pathway: by sequence model
